L-prolyl-tRNA(Pro) + L-arginyl-tRNA(Arg) = cyclo(L-arginyl-L-prolyl) + tRNA(Pro) + tRNA(Arg) + 2 H(+)
Rhea reaction RHEA:80423

Left side:
- L-prolyl-tRNA(Pro): GENERIC:9700; reactive part 3'-(L-prolyl)adenylyl group (CHEBI:78532)
- L-arginyl-tRNA(Arg): GENERIC:9673; reactive part 3'-(L-arginyl)adenylyl group (CHEBI:78513)
Right side:
- cyclo(L-arginyl-L-prolyl) [cyclo(L-arginyl-L-prolyl)(+1)]: CHEBI:231491; formula C11H20N5O2, charge 1; SMILES NC(=[NH2+])NCCC[C@@H]1NC(=O)[C@@H]2CCCN2C1=O
- tRNA(Pro): GENERIC:9702; reactive part AMP 3'-end residue (CHEBI:78442)
- tRNA(Arg): GENERIC:9658; reactive part AMP 3'-end residue (CHEBI:78442)
- 2 x H(+) [hydron]: CHEBI:15378; formula H, charge 1; SMILES [H+]
Reaction SMILES (left to right): *P(=O)([O-])OC[C@H]1O[C@@H](N2C=NC3=C2N=CN=C3N)[C@H](O)[C@@H]1OC(=O)[C@@H]1CCC[NH2+]1.*P(=O)([O-])OC[C@H]1O[C@@H](N2C=NC3=C2N=CN=C3N)[C@H](O)[C@@H]1OC(=O)[C@@H]([NH3+])CCCNC(N)=[NH2+]>>[H][C@@]12CCCN1C(=O)[C@H](CCCNC(N)=[NH2+])NC2=O.*P(=O)([O-])OC[C@H]1O[C@@H](N2C=NC3=C(N)N=CN=C32)[C@H](O)[C@@H]1O.*P(=O)([O-])OC[C@H]1O[C@@H](N2C=NC3=C(N)N=CN=C32)[C@H](O)[C@@H]1O.[H+].[H+]
Status: approved, chemically balanced.

Enzymes curated in Swiss-Prot (1 proteins, 1 organisms):
- Apiospora montagnei (Sphaeria apiospora): amaA, Arginine-containing cyclodipeptide synthase amaA (P9WEK1; physiological direction left-to-right; experimental; PMID:36702957)

Literature: PMID:36702957
